Regulon: LexA regulon
Organism: Corynebacterium urealyticum DSM 7109
Source: RegPrecise 3
Regulator type: Transcription factor
Regulation mode: repressor
Size: 11 genes in 7 operons
Method: comparative genomics reconstruction; positions are relative to the first gene's start codon
Biological process: SOS response
Effector: DNA damage
Regulator family: LexA
Regulator locus tag: cur_0884
Regulog: LexA - Corynebacteriaceae

Regulated operons:
Operon cg0713-dinP
  Site: TAGAACACCTGTTCGA at -165 (score 5.1)
  cg0713 (cur_0403): Conserved hypothetical protein
  dinP (cur_0404): DNA polymerase IV
Operon recA-recX
  Site: TCGAACAAAGGTTCGT at -307 (score 4.6)
  recA (cur_0874): Recombination protein RecA
  recX (cur_0875): Recombination regulator RecX
Operon cg2381
  Site: TAGAACACGTGTTCGA at -88 (score 5.5)
  cg2381 (cur_1216): Conserved hypothetical protein
Operon dnaE2
  Site: TCGAATAGATGTTCGA at -36 (score 5.4)
  dnaE2 (cur_0412): Error-prone DNA polymerase
Operon divS
  Sites: TCGAACGTGCGTGCTA at -180 (score 5.1); TAGAACACCCGTTCGA at -145 (score 4.8)
  divS (cur_0885): SOS-inducible cell-division suppressor
Operon lexA
  Sites: TCGAACGGGTGTTCTA at -103 (score 5.4); TAGCACGCACGTTCGA at -68 (score 4.3)
  lexA (cur_0884): SOS-response repressor LexA
Operon ruvC-ruvA-ruvB
  Site: TCGATCATGTGTGCTA at -52 (score 5.2)
  ruvC (cur_0934): Crossover junction endodeoxyribonuclease RuvC (EC 3.1.22.4)
  ruvA (cur_0935): Holliday junction DNA helicase (EC 3.6.4.12) motor protein
  ruvB (cur_0936): holliday junction DNA helicase RuvB (EC 3.6.4.12)
